# serS

Organism: Bacillus subtilis 168
Source: DBTBS 4.1

Genes
Genes Synonyms Direction Genome position Function COG ID
serS
+ 20880..22157 COG0172J

Operon evidence: Genome analysis
Reference: Condon C, et al. (1996)
Comments: Transcriptional readthrough occurs at the stem-loop upstream of serS if uncharged serine tRNA binds to the T-box motif in the nascent mRNA transcript. The tRNA anticodon binds to the UCC codon in the sequence GAAUCCAUC in the serS leader mRNA.

Promoters

Binding factor Regulation Location Absolute position Binding seq.(cis-element) Experimental evidence
TrnD-Ser Positive ND 20782..20805 GTTTTCAATCAGGGTGGCAACGCG Condon C, et al. (1996): HM

Terminator

Terminator sequence Absolute position Position from stop codon Free energy [kcal/mol] Downstream of
CAACGCGAGAGCTCTCGTCCCTTTATGGGGATGAGGGCTCTTTTTATTTTCGATA
        >>>>>>>>>>>>>>    <<<<<<<<<<<<<<
20807..20838
-1350..-1319
-27.4
serS
GTAAATTATGGAAAGGCGTGCCTGACAAGGTGCGCCTTTTTGCTTATGTAA
              >>>>>>>>>    <<<<<<<<<
22168..22189
11..32
-17.1
serS
